# XapR regulon

Organism: Edwardsiella tarda EIB202
Source: RegPrecise 3
Regulator type: Transcription factor
Regulation mode: activator
Size: 3 genes in 1 operons
Method: comparative genomics reconstruction; positions are relative to the first gene's start codon

Regulated operons:
Operon xapA-xapX-xapR
  Site: TCCCTAGCAAATCAATACTGA at -115 (score 4.4)
  xapA (ETAE_2779): Xanthosine phosphorylase (EC 2.4.2.1)
  xapX (ETAE_2780): Predicted xanthosine transporter
  xapR (ETAE_2781): Xanthosine operon regulatory protein XapR, LysR family

Biological process: Xanthosine utilization
Effector: Deoxyinosine; Xanthosine
Regulator family: LysR
Regulator locus tag: ETAE_2781
Regulog: XapR - Enterobacteriales
